Glucose-specific phosphotransferase enzyme IIA component (crr, b2417, UniProt P69783); also called EIIA-Glc, EIII-Glc, PTS system glucose-specific EIIA component

Organism: Escherichia coli K-12 MG1655
Location: Cytoplasm
General function: Involved in sugar:hydrogen symporter activity
Specific function: The phosphoenolpyruvate-dependent sugar phosphotransferase system (sugar PTS), a major carbohydrate active -transport system, catalyzes the phosphorylation of incoming sugar substrates concomitantly with their translocation across the cell membrane. This system is involved in glucose transport

Reactions:
Protein N(pi)-phospho-L-histidine + Sugar <=> Protein histidine + Sugar phosphate (R03076)
Protein N(pi)-phospho-L-histidine + D-Glucose <=> Protein histidine + Glucose 6-phosphate
Trehalose + Protein N(pi)-phospho-L-histidine <=> Trehalose 6-phosphate + Protein histidine
Protein N(pi)-phospho-L-histidine + D-Maltose <=> Protein histidine + Maltose 6'-phosphate
Protein N(pi)-phospho-L-histidine + Salicin <=> Protein histidine + Salicin 6-phosphate
N-Acetyl-D-muramoate + Protein N(pi)-phospho-L-histidine <=> N-Acetylmuramic acid 6-phosphate + Protein histidine
HPr - phosphorylated + MurNAc => HPr + MurNAc-6-P
Glucosamine + HPr - phosphorylated => Glucosamine 6-phosphate + HPr
alpha-D-Glucose + HPr - phosphorylated => α-D-glucose 6-phosphate + HPr + Mannose 6-phosphate
Beta-D-Glucose + HPr - phosphorylated + b-D-Glucose => beta-D-Glucose 6-phosphate + HPr
D-Glucose + [PTS enzyme I]-Nπ-phospho-L-histidine => β-D-glucose 1-phosphate + [PTS enzyme I]-L-histidine
α,α-trehalose + HPr - phosphorylated => Trehalose 6-phosphate + HPr
α,α-trehalose + HPr - phosphorylated => alpha,alpha-Trehalose 6-phosphate + HPr
Protein EIIA N(pi)-phospho-L-histidine + protein EIIB => protein EIIA + protein EIIB N(pi)-phospho-L-histidine/cysteine

Pathways:
Amino sugar and nucleotide sugar metabolism I (PW000886); Amino sugar and nucleotide sugar metabolism II (PW000887); Amino sugar and nucleotide sugar metabolism III (PW000895); Galactose metabolism (PW000821); Starch and sucrose metabolism (PW000941); Trehalose Degradation I (low osmolarity) (PW002097); Vitamin B6 1430936196 (PW000891); colanic acid building blocks biosynthesis (PW000951); galactose degradation/Leloir Pathway (PW000884); glycerol metabolism (PW000914); glycerol metabolism II (PW000915); glycerol metabolism III (sn-glycero-3-phosphoethanolamine) (PW000916); glycerol metabolism IV (glycerophosphoglycerol) (PW000917); glycerol metabolism V (glycerophosphoserine) (PW000918); glycolysis and pyruvate dehydrogenase (PW000785)

Metabolites:
alpha,alpha-Trehalose 6-phosphate; alpha-D-Glucose; Alpha-D-glucose 6-phosphate; Arbutin 6-phosphate; b-D-Glucose; beta-D-Glucose 6-phosphate; CL(17:0cycw7c/16:0/17:0cycw7c/16:1(9Z)); CL(17:0cycw7c/16:1(9Z)/17:0cycw7c/19:0cycv8c); D-Erythrose 4-phosphate; D-Glucose; D-Maltose; Erythrose; Glucosamine 6-phosphate; Glucose 6-phosphate; Maltose 6'-phosphate; Mannose 6-phosphate; MurNAc-6-P; N-Acetyl-D-glucosamine; N-Acetyl-D-Glucosamine 6-Phosphate; N-Acetyl-D-muramoate; N-Acetylmuramic acid 6-phosphate; Phosphoenolpyruvic acid; Pyruvic acid; Salicin; Salicin 6-phosphate; Sucrose; Sucrose-6-phosphate; Trehalose; Trehalose 6-phosphate; α,α-trehalose; β-D-glucose 1-phosphate

Gene Ontology:
Component: cell part; membrane
Function: cation transmembrane transporter activity; cation:sugar symporter activity; ion transmembrane transporter activity; solute:cation symporter activity; substrate-specific transmembrane transporter activity; sugar:hydrogen symporter activity; transmembrane transporter activity; transporter activity
Process: carbohydrate transport; establishment of localization; phosphoenolpyruvate-dependent sugar phosphotransferase system; transport

References:
PMID 9278503, PMID 2457575, PMID 9405042, PMID 8170944, PMID 1630305, PMID 16738553, PMID 8430315, PMID 9298646, PMID 1606145, PMID 1911770, PMID 2014267, PMID 2960675, PMID 9600841, PMID 1961703, PMID 9205837, PMID 8764513